Inhibition, Nuclear factor kappa B (NF-kB) leads to Suppression of  T cell activation
Key event relationship 2003, AOP-Wiki
Upstream event: Inhibition, Nuclear factor kappa B (NF-kB)
Downstream event: Suppression of  T cell activation

Taxa (evidence): Homo sapiens (high), Mus musculus (high), Rattus norvegicus (high)
Life stages: All life stages (high)
Sex: Unspecific (high)

Part of:
- Impaired IL-1R1 signaling leading to Impaired T-Cell Dependent Antibody Response (AOP 277)

Description:
NF-kB plays a crucial role in the activation of dendritic cells as well as T cells. In dendritic cells, the activation of the canonical NF-kB pathway in response to pro-inflammatory stimuli, such as cytokines including IL-1a or IL-1b and TLR ligands, stimulate the maturation of dendritic cells with enhanced antigen presenting function. The inhibition of NF-kB suppress antigen presenting function of dendritic cells, resulting in suppression of T cell activation (reviewed by Reinhard et al (Reinhard et al., 2012) and van Delft et al (van Delft, Huitema and Tas, 2015).
In T cells, NF-kB can be activated by several pathways of signal transduction. The engagement of the TCR by major histocompatibility complex (MHC) plus antigen initiates downstream CD3 immunotyrosine activation motif (ITAM) phosphorylation by the Src family kinases, FYN and leukocyte C-terminal src kinase (LCK). Phosphorylated CD3 activates the T cell specific tyrosine kinase, zeta-chain associated protein kinase (ZAP-70), which ultimately trigger calcium release and protein kinase (PK)C activation, respectively. Activation of a specific PKC isoform, PKCμ, connects the above described TCR proximal signaling events to distal events that ultimately lead to NF-kB activation. Importantly, PKCm activation is also driven by engagement of the T cell co-stimulatory receptor CD28 by B7 ligands on antigen presenting cells (APCs). In addition, the stimulation of T cells by IL-1 activates NF-kB as already described before. Once in the nucleus, NF-kB governs the transcription of numerous genes involved in T cell survival, proliferation, and effector functions (Paul and Schaefer, 2013).

Weight of evidence:
Mice lacking NF-kB p50 are unable to effectively clear L. monocytogenes and are more susceptible to infection with S. peumoniae (Sha et al., 1995).

Biological plausibility:
Although CD4 T cells are able to commit to Th1, Th2 and Th17 lineages in the absence of IL-1R signaling at steady state, these committed CD4 T cells are unable to effectively secrete their cytokines upon TCR ligation. Namely, IL-1 is indispensable for CD4 T cell effector function. (Lin et al, 2015)
RelB deficient mice had an impaired cellular immunity, as observed in contact sensitivity reaction (Weih et al., 1995).
Delayed-type hypersensitivity (DTH) responses were significantly suppressed in IL-1b-deficient and IL-1a/b-deficient mice. Lymph node cells derived from antigen-sensitized IL-1b-deficient and IL-1a/b-deficient mice and IL-1R type I-deficient mice, exhibited reduced proliferative responses against antigen. Antigen-specific CD4+ T cell proliferative responses were significantly reduced following co-culture with IL-1RI−/− dendritic cells (DCs) (Nambu et al., 2006).

Empirical evidence:
RelB deficient mice had an impaired cellular immunity, as observed in contact sensitivity reaction (Weih et al., 1995).
Quite a few NF-kB inhibitors have been reported. MG132, bortezomib, curcumin, DHMEQ(Dehydroxymethylepoxyquinomicin), naringin, sorafenib, genistein and parthenolide are some of representatives (Pordanjani and Hosseinimehr, 2016).
Interferon-γ (IFN-γ) production in response to CMV-infected fibroblasts was reduced under the influence of MG132, a proteosome inhibitor as well as a NF-kB inhibitor, in a dose-dependent manner. A marked reduction was observed at 0.5 μM. Likewise, CMV-specific cytotoxicity of CD8(+) T cells was decreased in the presence of MG132 (Wang et al., 2011).
In vivo MG132 administration to NC/Nga mice with DNFB-induced dermatitis reduced Th17 cells but maintained the level of Th1 cells, resulting in the alleviation of dermatitis lesions by decreasing both serum IgE hyperproduction and mast cell migration (Ohkusu-Tsukada et al., 2018).
Proteasome inhibitor, bortezomib, potently inhibits the growth of adult T-cell leukemia cells both in vivo and in vitro (Satou et al., 2004). Bortezomib inhibits T-cell function versus infective antigenic stimuli in a dose-dependent manner in vitro (Orciuolo et al., 2007).
Dehydroxymethylepoxyquinomicin (DHMEQ), a novel nuclear factor-kappaB inhibitor, induces selective depletion of alloreactive or phytohaemagglutinin-stimulated peripheral blood mononuclear cells, decreases production of T helper type 1 cytokines, and blocks maturation of dendritic cells (Nishioka et al., 2008).
Regarding the suppression of NF-kB by impaired IL-1 signaling, it was reported that delayed-type hypersensitivity (DTH) responses were significantly suppressed in IL-1β-deficient and IL-1α/β-deficient mice. Lymph node cells derived from antigen-sensitized IL-1β-deficient and IL-1α/β-deficient mice and IL-1R type I-deficient mice, exhibited reduced proliferative responses against antigen. These data suggest that IL-1β is necessary for the efficient priming of T cells. In addition, CD4+ T cell-derived IL-1 plays an important role in the activation of DCs during the elicitation phase, resulting in the production of TNF, that activate allergen-specific T cells (Nambu et al., 2006).

Quantitative understanding:
A representative NF-kB inhibitor, MG132 that suppresses NF-kB activity at more than 10 mM (Fiedler et al. 1998) suppresses IL-2-induced activation of STAT5 at 50 mM. (Yu and Malek., 2001). However, MG-132 did not decrease the effect of TNF-α on AP-1 activation (Fiedler, Wernke-Dollries and Stark, 1998).
A representative NF-kB inhibitor, DHMEQ (1μg/mL) blocked phytohaemagglutinin (PHA-)-induced nuclear translocation of NF-kB in Jurkat cells via inhibition of degradation of IkBa. Preincubation of peripheral blood mononuclear cells and Jurkat cells with DHMEQ (1 μg/ml, 3 hr) greatly reduced PHA-stimulated expression of IFN-, IL-2 and TNF- genes although DHMEQ alone without PHA-stimulation did not affect cytokine production in unstimulated PBMC. DHMEQ (0·5–3 μg/mL, 3 days) inhibited PHA-stimulated proliferation of peripheral blood mononuclear cells (PBMC) in a dose-dependent manner although did not affect the viability of resting PBMC under identical culture conditions. DHMEQ (3 μg/mL, 24 hr) induced apoptosis of PHA-stimulated PBMC. DHMEQ (0·5 μg/mL) decreased levels of TNF-α-stimulated expression of CD40 in monocyte-derived dendritic cells (DCs). Exposure of DCs to DHMEQ (0·5 or 1 μg/ml) reduced their endocytic ability (Nishioka et al., 2008).

Response-response relationship:
Interferon-γ (IFN-γ) production in response to CMV-infected fibroblasts was reduced under the influence of MG132 in a dose-dependent manner. A marked reduction was observed at 0.5 μM. Likewise, CMV-specific cytotoxicity of CD8(+) T cells was decreased in the presence of MG132 (Wang et al., 2011).
Bortezomib (1 mg/kg) inhibits T-cell function versus infective antigenic stimuli in vitro (Orciuolo et al., 2007).

References:
Fiedler, M.A., Wernke-Dollries, K., Stark, J.M. (1998), Inhibition of TNF-alpha-induced NF-kappaB activation and IL-8 release in A549 cells with the proteasome inhibitor MG-132. Am J Respir Cell Mol Biol 19: 259-268, 10.1165/ajrcmb.19.2.3149
Lin, D., Lei, L., Zhang, Y., et al. (2015), Secreted IL-1alpha promotes T-cell activation and expansion of CD11b(+) Gr1(+) cells in carbon tetrachloride-induced liver injury in mice. Eur J Immunol 45: 2084-2098, 10.1002/eji.201445195
Nambu, A., Nakae, S., Iwakura, Y. (2006), IL-1beta, but not IL-1alpha, is required for antigen-specific T cell activation and the induction of local inflammation in the delayed-type hypersensitivity responses. Int Immunol 18: 701-712, 10.1093/intimm/dxl007
Nishioka, C., Ikezoe, T., Jing, Y., et al. (2008), DHMEQ, a novel nuclear factor-kappaB inhibitor, induces selective depletion of alloreactive or phytohaemagglutinin-stimulated peripheral blood mononuclear cells, decreases production of T helper type 1 cytokines, and blocks maturation of dendritic cells. Immunology 124: 198-205, 10.1111/j.1365-2567.2007.02755.x
Ohkusu-Tsukada, K., Ito, D., Takahashi, K. (2018), The Role of Proteasome Inhibitor MG132 in 2,4-Dinitrofluorobenzene-Induced Atopic Dermatitis in NC/Nga Mice. Int Arch Allergy Immunol 176: 91-100, 10.1159/000488155
Orciuolo, E., Galimberti, S., Petrini, M. (2007), Bortezomib inhibits T-cell function versus infective antigenic stimuli in a dose-dependent manner in vitro. Leuk Res 31: 1026-1027, 10.1016/j.leukres.2006.09.002
Reinhard, K., Huber, M., Lohoff, M., et al. (2012), The role of NF-kappaB activation during protection against Leishmania infection. Int J Med Microbiol 302: 230-235, 10.1016/j.ijmm.2012.07.006
Sha, W.C., Liou, H.C., Tuomanen, E.I., et al. (1995), Targeted disruption of the p50 subunit of NF-kappa B leads to multifocal defects in immune responses. Cell 80: 321-330,
van Delft, M.A., Huitema, L.F., Tas, S.W. (2015), The contribution of NF-kappaB signalling to immune regulation and tolerance. Eur J Clin Invest 45: 529-539, 10.1111/eci.12430
Wang, Y., Sun, B., Volk, H.D., et al. (2011), Comparative study of the influence of proteasome inhibitor MG132 and ganciclovir on the cytomegalovirus-specific CD8(+) T-cell immune response. Viral Immunol 24: 455-461, 10.1089/vim.2011.0038
Weih, F., Carrasco, D., Durham, S.K., et al. (1995), Multiorgan inflammation and hematopoietic abnormalities in mice with a targeted disruption of RelB, a member of the NF-kappa B/Rel family. Cell 80: 331-340,
Yu, A., Malek, T.R. (2001), The proteasome regulates receptor-mediated endocytosis of interleukin-2. J Biol Chem 276: 381-385, 10.1074/jbc.M007991200